RHEA:23596: UDP-glucose 6-dehydrogenase

Enzyme classification: EC 1.1.1.22, UDP-glucose 6-dehydrogenase
Equation: UDP-alpha-D-glucose + 2 NAD(+) + H2O = UDP-alpha-D-glucuronate + 2 NADH + 3 H(+)
Participants:
- UDP-alpha-D-glucose [UDP-α-D-glucose(2−)]: CHEBI:58885; formula C15H22N2O17P2, charge -2; SMILES O=c1ccn([C@@H]2O[C@H](COP(=O)([O-])OP(=O)([O-])O[C@H]3O[C@H](CO)[C@@H](O)[C@H](O)[C@H]3O)[C@@H](O)[C@H]2O)c(=O)[nH]1
- H2O [water]: CHEBI:15377; formula H2O, charge 0; SMILES O
- 2 x NAD(+) [NAD(1−)]: CHEBI:57540; formula C21H26N7O14P2, charge -1; SMILES NC(=O)c1ccc[n+]([C@@H]2O[C@H](COP(=O)([O-])OP(=O)([O-])OC[C@H]3O[C@@H](n4cnc5c(N)ncnc54)[C@H](O)[C@@H]3O)[C@@H](O)[C@H]2O)c1
- UDP-alpha-D-glucuronate [UDP-α-D-glucuronate(3−)]: CHEBI:58052; formula C15H19N2O18P2, charge -3; SMILES O=C([O-])[C@H]1O[C@H](OP(=O)([O-])OP(=O)([O-])OC[C@H]2O[C@@H](n3ccc(=O)[nH]c3=O)[C@H](O)[C@@H]2O)[C@H](O)[C@@H](O)[C@@H]1O
- 2 x NADH [NADH(2−)]: CHEBI:57945; formula C21H27N7O14P2, charge -2; SMILES NC(=O)C1=CN([C@@H]2O[C@H](COP(=O)([O-])OP(=O)([O-])OC[C@H]3O[C@@H](n4cnc5c(N)ncnc54)[C@H](O)[C@@H]3O)[C@@H](O)[C@H]2O)C=CC1
- 3 x H(+) [hydron]: CHEBI:15378; formula H, charge 1; SMILES [H+]
Reaction SMILES (left to right): O=C1C=CN([C@@H]2O[C@H](COP(=O)([O-])OP(=O)([O-])O[C@H]3O[C@H](CO)[C@@H](O)[C@H](O)[C@H]3O)[C@@H](O)[C@H]2O)C(=O)N1.NC(=O)C1=CC=C[N+]([C@@H]2O[C@H](COP(=O)([O-])OP(=O)([O-])OC[C@H]3O[C@@H](N4C=NC5=C4N=CN=C5N)[C@H](O)[C@@H]3O)[C@@H](O)[C@H]2O)=C1.NC(=O)C1=CC=C[N+]([C@@H]2O[C@H](COP(=O)([O-])OP(=O)([O-])OC[C@H]3O[C@@H](N4C=NC5=C4N=CN=C5N)[C@H](O)[C@@H]3O)[C@@H](O)[C@H]2O)=C1.[H]O[H]>>O=C1C=CN([C@@H]2O[C@H](COP(=O)([O-])OP(=O)([O-])O[C@H]3O[C@H](C(=O)[O-])[C@@H](O)[C@H](O)[C@H]3O)[C@@H](O)[C@H]2O)C(=O)N1.NC(=O)C1=CN([C@@H]2O[C@H](COP(=O)([O-])OP(=O)([O-])OC[C@H]3O[C@@H](N4C=NC5=C4N=CN=C5N)[C@H](O)[C@@H]3O)[C@@H](O)[C@H]2O)C=CC1.NC(=O)C1=CN([C@@H]2O[C@H](COP(=O)([O-])OP(=O)([O-])OC[C@H]3O[C@@H](N4C=NC5=C4N=CN=C5N)[C@H](O)[C@@H]3O)[C@@H](O)[C@H]2O)C=CC1.[H+].[H+].[H+]
Status: approved, chemically balanced.
Gene Ontology function: GO:0003979 UDP-glucose 6-dehydrogenase activity
Cross-references: Reactome R-HSA-173597.3; EcoCyc UGD-RXN; MetaCyc UGD-RXN; KEGG R00286

Enzymes curated in Swiss-Prot (45 proteins, 35 organisms):
- Arabidopsis thaliana (Mouse-ear cress): UGD4, UDP-glucose 6-dehydrogenase 4 (Q9FM01; experimental; PMID:18057039); UGD1, UDP-glucose 6-dehydrogenase 1 (Q9FZE1; physiological direction left-to-right; experimental; PMID:16817893); UGD3, UDP-glucose 6-dehydrogenase 3 (Q9LF33; physiological direction left-to-right; experimental; PMID:18057039); UGD2, UDP-glucose 6-dehydrogenase 2 (Q9LIA8; experimental; PMID:18057039)
- Caenorhabditis elegans: sqv-4, UDP-glucose 6-dehydrogenase (Q19905; experimental; PMID:12391315)
- Campylobacter jejuni subsp. jejuni serotype O:2 (strain ATCC 700819 / NCTC 11168): kfiD, UDP-glucose 6-dehydrogenase (Q0P8H3; experimental; PMID:33621065)
- Drosophila melanogaster (Fruit fly): sgl, UDP-glucose 6-dehydrogenase (O02373; experimental; PMID:9217004)
- Escherichia coli (strain K12): ugd, UDP-glucose 6-dehydrogenase (P76373; experimental; PMID:12851388)
- Haloferax volcanii (strain ATCC 29605 / DSM 3757 / JCM 8879 / NBRC 14742 / NCIMB 2012 / VKM B-1768 / DS2) (Halobacterium volcanii): aglM, UDP-glucose 6-dehydrogenase AglM (D4GYH5; experimental; PMID:20487296)
- Homo sapiens (Human): UGDH, UDP-glucose 6-dehydrogenase (O60701; experimental; PMID:21502315, PMID:21961565, PMID:22123821, PMID:23106432, PMID:25478983, PMID:27966912, PMID:30420606, PMID:30457329, PMID:32001716)
- Mus musculus (Mouse): Ugdh, UDP-glucose 6-dehydrogenase (O70475; experimental; PMID:9737970)
- Rhizobium meliloti (strain 1021) (Ensifer meliloti) (Sinorhizobium meliloti): rkpK, UDP-glucose 6-dehydrogenase (O54068; experimental; PMID:9765575)
- Streptococcus pyogenes: hasB, UDP-glucose 6-dehydrogenase (P0C0F4; experimental; PMID:14686915)
- Bacillus subtilis (strain 168): tuaD, UDP-glucose 6-dehydrogenase TuaD (O32271); ytcA, Putative UDP-glucose 6-dehydrogenase YtcA (O34862); ywqF, UDP-glucose 6-dehydrogenase YwqF (P96718)
- Bos taurus (Bovine): UGDH, UDP-glucose 6-dehydrogenase (P12378; by similarity)
- Escherichia coli: ugd, UDP-glucose 6-dehydrogenase (O33952); kfiD, UDP-glucose 6-dehydrogenase (Q47329)
- Escherichia coli O111:H-: ugd, UDP-glucose 6-dehydrogenase (Q04872)
- Escherichia coli O157:H7: ugd, UDP-glucose 6-dehydrogenase (Q7DBF9)
- Escherichia coli O6:H1 (strain CFT073 / ATCC 700928 / UPEC): ugd, UDP-glucose 6-dehydrogenase (Q8FG45)
- Gallus gallus (Chicken): UGDH, UDP-glucose 6-dehydrogenase (Q5F3T9; by similarity)
- Glycine max (Soybean) (Glycine hispida): UGD1, UDP-glucose 6-dehydrogenase 1 (Q96558)
- Oryza sativa subsp. japonica (Rice): UGD2, UDP-glucose 6-dehydrogenase 2 (B7F958); UGD5, UDP-glucose 6-dehydrogenase 5 (Q2QS13); UGD4, UDP-glucose 6-dehydrogenase 4 (Q2QS14); UGD1, UDP-glucose 6-dehydrogenase 1 (Q75GS4); UGD3, UDP-glucose 6-dehydrogenase 3 (Q9AUV6)
- Pongo abelii (Sumatran orangutan) (Pongo pygmaeus abelii): UGDH, UDP-glucose 6-dehydrogenase (Q5R7B3; by similarity)
- Pseudomonas aeruginosa (strain ATCC 15692 / DSM 22644 / CIP 104116 / JCM 14847 / LMG 12228 / 1C / PRS 101 / PAO1): udg, UDP-glucose 6-dehydrogenase (O86422)
- Rattus norvegicus (Rat): Ugdh, UDP-glucose 6-dehydrogenase (O70199; by similarity)
- Rickettsia bellii (strain RML369-C): udg, UDP-glucose 6-dehydrogenase (Q1RKF8)
- Rickettsia conorii (strain ATCC VR-613 / Malish 7): udg, UDP-glucose 6-dehydrogenase (Q92GB1)
- Rickettsia felis (strain ATCC VR-1525 / URRWXCal2) (Rickettsia azadi): udg, UDP-glucose 6-dehydrogenase (Q4UK39)
- Rickettsia prowazekii (strain Madrid E): udg, UDP-glucose 6-dehydrogenase (O05973)
- Rickettsia typhi (strain ATCC VR-144 / Wilmington): udg, UDP-glucose 6-dehydrogenase (Q68VX0)
- Salmonella typhimurium (strain LT2 / SGSC1412 / ATCC 700720): udg, UDP-glucose 6-dehydrogenase (Q04873)
- Shigella flexneri: udg, Putative UDP-glucose 6-dehydrogenase (P37791)
- Streptococcus pneumoniae: cap3A, UDP-glucose 6-dehydrogenase (Q57346)
- Streptococcus pyogenes serotype M1: hasB, UDP-glucose 6-dehydrogenase (P0C0F5)
- Streptococcus pyogenes serotype M18 (strain MGAS8232): hasB, UDP-glucose 6-dehydrogenase (Q8NKX0)
- Streptococcus pyogenes serotype M3 (strain ATCC BAA-595 / MGAS315): hasB, UDP-glucose 6-dehydrogenase (P0DG68)
- Streptococcus pyogenes serotype M3 (strain SSI-1): hasB, UDP-glucose 6-dehydrogenase (P0DG69)
- Streptococcus pyogenes serotype M6 (strain ATCC BAA-946 / MGAS10394): hasB, UDP-glucose 6-dehydrogenase (Q5X9A8)

Literature: PMID:13373402, PMID:1339838, PMID:9737970, PMID:13459898, PMID:1091296
